Reaction: 2-oxopent-4-enoate (MNXM1364411) + CO2 (MNXM13) = H(+) (MNXM1) + (3E)-2-oxohex-3-enedioate (MNXM739652)
Mass and charge balanced.

The same reaction in each source database:
- Rhea: (3E)-2-oxohex-3-enedioate + H(+) = 2-oxopent-4-enoate + CO2
- ModelSEED: H+ + (3E)-2-oxohex-3-enedioate = CO2 + (2Z)-2-hydroxypenta-2,4-dienoate

Names: 2-oxo-3-hexenedioate decarboxylase
EC numbers: 4.1.1.77 (2-oxo-3-hexenedioate decarboxylase)
Source identifiers: Rhea 24260, ModelSEED rxn48231
MetaNetX MNXR197420
